Pathway figure: (-)-Alpha-Bisabolol Alleviates Atopic Dermatitis by Inhibiting MAPK and NFKB Signaling in Mast Cell
Paper: (-)-α-Bisabolol Alleviates Atopic Dermatitis by Inhibiting MAPK and NF-κB Signaling in Mast Cell. Guangxia Li, et al. Molecules. 2022 Jul;27(13):3985. PMC9268635, F8
Possible Homo sapiens genes, matched automatically to the figure's text: SPACA9, SPG21, IL4, IL5, CRK, MAPK14, MAPK1, AIMP2, GRAP2, AHSA1, POLDIP2, MAPK11, MAPK12, MAPK13, MAPK3, UNK, MAPK8, MAPK9, MAPK10, TNF, NFKB1, NFKBIA

Caption: BIS-attenuated degranulation of mast cell by inhibiting MAPK and NF-κB pathway in DNCB-induced atopic dermatitis.
